AMP biosynthesis via salvage pathway in Aliivibrio fischeri (strain ATCC 700601 / ES114) (Vibrio fischeri)

Class: Purine metabolism

Sub-pathway: AMP from ADP
Step 1 of 1: Adenylate kinase, gene adk (VF_0793), UniProt Q5E6Q8, EC 2.7.4.3
  AMP + ATP = 2 ADP [RHEA:12973]
  Location: Cytoplasm
  Function: Catalyzes the reversible transfer of the terminal phosphate group between ATP and AMP. Plays an important role in cellular energy homeostasis and in adenine nucleotide metabolism.
  Evidence for the pathway: by sequence model

Sub-pathway: AMP from adenine
Step 1 of 1: Adenine phosphoribosyltransferase, gene apt (VF_1688), UniProt Q5E463, EC 2.4.2.7
  AMP + diphosphate = 5-phospho-alpha-D-ribose 1-diphosphate + adenine [RHEA:16609]
  Location: Cytoplasm
  Function: Catalyzes a salvage reaction resulting in the formation of AMP, that is energically less costly than de novo synthesis.
  Evidence for the pathway: by sequence model
